Organism: Homo sapiens
Source: PhosphoSitePlus regulatory sites

Modified sites with a known effect (4):
- K29 acetylation: GGGGLPPkKFGNPGE | function: protein stabilization; molecular association, regulation | process: cell cycle regulation; apoptosis, inhibited | protein binding: HDAC3 (induced); HDAC1 (induced) | PMID 20663877
- K30 acetylation: GGGLPPKkFGNPGER | function: protein stabilization; molecular association, regulation | process: cell cycle regulation; apoptosis, inhibited | protein binding: HDAC3 (induced); HDAC1 (induced) | PMID 20663877
- K42 acetylation: GERLRKKkWDLSELP | function: protein stabilization; molecular association, regulation | process: cell cycle regulation; apoptosis, inhibited; transcription, induced | protein binding: HDAC3 (induced); HDAC1 (induced) | PMID 20663877
- K50 sumoylation: WDLSELPkFEKNFYV | function: protein stabilization; molecular association, regulation | process: transcription, inhibited | protein binding: HDAC1 (induced) | note: estrogen receptor and p53 transcription | PMID 19995069

Protein: DDX17 (DEAD-box helicase 17)
Protein type: EC 3.6.4.13; Helicase; Nuclear receptor co-regulator; Nucleolus; RNA processing; RNA-binding; Spliceosome; Transcription, coactivator/corepressor
UniProt: Q92841-3
